Organism: Pueraria montana var. lobata (Kudzu vine) (Pueraria lobata)

Member: Isoflavone 3'-O-methyltransferase 4, gene OMT4, UniProt A0A1L1Z440, EC 2.1.1.398
  a 3'-hydroxyisoflavone + S-adenosyl-L-methionine => a 3'-methoxyisoflavone + S-adenosyl-L-homocysteine + H(+) [RHEA:82175] PMID:27458460
  luteolin + S-adenosyl-L-methionine => chrysoeriol + S-adenosyl-L-homocysteine + H(+) [RHEA:14589] PMID:27458460
  quercetin + S-adenosyl-L-methionine => isorhamnetin + S-adenosyl-L-homocysteine + H(+) [RHEA:60944] PMID:27458460
  3',4',7-trihydroxyisoflavone + S-adenosyl-L-methionine => 7,4'-dihydroxy-3'-methoxyisoflavone-7-olate + S-adenosyl-L-homocysteine + H(+) [RHEA:82183] PMID:27458460
  Location: Membrane; Multi-pass membrane protein
  Evidence for the pathway: experimental (PMID:27458460)

Pathway: Flavonoid metabolism in Pueraria montana var. lobata (Kudzu vine) (Pueraria lobata).
